Synaptic vesicular amine transporter (gene SLC18A2, UniProt Q05940, HMDBP02489, locus 10q25); also called Monoamine transporter, Solute carrier family 18 member 2, VAT2, Vesicular amine transporter 2

Organism: Homo sapiens
Type: enzyme
Location: Multi-pass membrane protein; Cytoplasmic vesicle membrane
General function: Involved in transmembrane transport
Specific function: Involved in the ATP-dependent vesicular transport of biogenic amine neurotransmitters. Pumps cytosolic monoamines including dopamine, norepinephrine, serotonin, and histamine into synaptic vesicles. Requisite for vesicular amine storage prior to secretion via exocytosis
Domains: MFS_1 (PF07690)

Associated metabolites:
Histamine; Amphetamine (PMID 15955613, 7751968); Reserpine (PMID 17139284, 17016423, 17559790, 8525459, 1438304, 20176067, 11752352); Benzphetamine (PMID 7751968); Deserpidine (PMID 17559790, 8525459, 1438304, 20176067, 11134, 574544); Ephedrine (PMID 21162110, 21177475, 15955613, 7751968, 19429089, 17209801); Dextroamphetamine (PMID 7751968, 15955613); Methamphetamine (PMID 21177475, 15955613, 7751968, 19429089, 17209801); Tetrabenazine (PMID 17233532, 11752352, 19571144, 19223416, 20007701, 20135628); Isometheptene (PMID 15094323, 15955613, 7751968, 3129549); Propylhexedrine (PMID 10794512, 2874970, 15955613, 7751968)

Gene Ontology:
Process: establishment of localization; transport; transmembrane transport

References:
PMID 14702039, PMID 15489334, PMID 19690332, PMID 18088087, PMID 15164054, PMID 8095030, PMID 8245983, PMID 7905859, PMID 8373557, PMID 11443533, PMID 12009896